Organism: Homo sapiens

Subunits
Cullin-1 (CUL1, UniProt Q13616). Core component of multiple cullin-RING-based SCF (SKP1-CUL1-F-box protein) E3 ubiquitin-protein ligase complexes, which mediate the ubiquitination of proteins involved in cell cycle progression, signal transduction and transcription. In the SCF complex, serves as a rigid scaffold that organizes the SKP1-F-box protein and RBX1 subunits. May contribute to catalysis through positioning of the substrate and the ubiquitin-conjugating enzyme. The E3 ubiquitin-protein ligase activity of the complex is dependent on the neddylation of the cullin subunit and exchange of the substrate recognition component is mediated by TIP120A/CAND1. The functional specificity of the SCF complex depends on the F-box protein as substrate recognition component. SCF(BTRC) and SCF(FBXW11) direct ubiquitination of CTNNB1 and participate in Wnt signaling. SCF(FBXW11) directs ubiquitination of phosphorylated NFKBIA. SCF(BTRC) directs ubiquitination of NFKBIB, NFKBIE, ATF4, SMAD3, SMAD4, CDC25A, FBXO5 and probably NFKB2. SCF(SKP2) directs ubiquitination of phosphorylated CDKN1B/p27kip and is involved in regulation of G1/S transition. SCF(SKP2) directs ubiquitination of ORC1, CDT1, RBL2, ELF4, CDKN1A, RAG2, FOXO1A, and probably MYC and TAL1. SCF(FBXW7) directs ubiquitination of cyclin E, NOTCH1 released notch intracellular domain (NICD), and probably PSEN1. SCF(FBXW2) directs ubiquitination of GCM1. SCF(FBXO32) directs ubiquitination of MYOD1. SCF(FBXO7) directs ubiquitination of BIRC2 and DLGAP5. SCF(FBXO33) directs ubiquitination of YBX1. SCF(FBXO1) directs ubiquitination of BCL6 and DTL but does not seem to direct ubiquitination of TP53. SCF(BTRC) mediates the ubiquitination of NFKBIA at 'Lys-21' and 'Lys-22'; the degradation frees the associated NFKB1-RELA dimer to translocate into the nucleus and to activate transcription. SCF(CCNF) directs ubiquitination of CCP110. SCF(FBXL3) and SCF(FBXL21) direct ubiquitination of CRY1 and CRY2. SCF(FBXO9) direct ubiquitination of TTI1 and TELO2. SCF(FBXO10) directs ubiquitination of BCL2.
E3 ubiquitin-protein ligase RBX1 (RBX1, UniProt P62877), EC 6.3.2.-. E3 ubiquitin ligase component of multiple cullin-RING-based E3 ubiquitin-protein ligase complexes which mediate the ubiquitination and subsequent proteasomal degradation of target proteins, including proteins involved in cell cycle progression, signal transduction, transcription and transcription-coupled nucleotide excision repair. The functional specificity of the E3 ubiquitin-protein ligase complexes depends on the variable substrate recognition components. As a component of the CSA complex promotes the ubiquitination of ERCC6 resulting in proteasomal degradation. Through the RING-type zinc finger, seems to recruit the E2 ubiquitination enzyme, like CDC34, to the complex and brings it into close proximity to the substrate. Probably also stimulates CDC34 autoubiquitination. May be required for histone H3 and histone H4 ubiquitination in response to ultraviolet and for subsequent DNA repair. Promotes the neddylation of CUL1, CUL2, CUL4 and CUL4 via its interaction with UBE2M. Involved in the ubiquitination of KEAP1, ENC1 and KLHL41. In concert with ATF2 and CUL3, promotes degradation of KAT5 thereby attenuating its ability to acetylate and activate ATM.
S-phase kinase-associated protein 1 (SKP1, UniProt P63208). Essential component of the SCF (SKP1-CUL1-F-box protein) ubiquitin ligase complex, which mediates the ubiquitination of proteins involved in cell cycle progression, signal transduction and transcription. In the SCF complex, serves as an adapter that links the F-box protein to CUL1. The functional specificity of the SCF complex depends on the F-box protein as substrate recognition component. SCF(BTRC) and SCF(FBXW11) direct ubiquitination of CTNNB1 and participate in Wnt signaling. SCF(FBXW11) directs ubiquitination of phosphorylated NFKBIA. SCF(BTRC) directs ubiquitination of NFKBIB, NFKBIE, ATF4, SMAD3, SMAD4, CDC25A, FBXO5 and probably NFKB2. SCF(SKP2) directs ubiquitination of phosphorylated CDKN1B/p27kip and is involved in regulation of G1/S transition. SCF(SKP2) directs ubiquitination of ORC1, CDT1, RBL2, ELF4, CDKN1A, RAG2, FOXO1A, and probably MYC and TAL1. SCF(FBXW7) directs ubiquitination of cyclin E, NOTCH1 released notch intracellular domain (NICD), and probably PSEN1. SCF(FBXW2) directs ubiquitination of GCM1. SCF(FBXO32) directs ubiquitination of MYOD1. SCF(FBXO7) directs ubiquitination of BIRC2 and DLGAP5. SCF(FBXO33) directs ubiquitination of YBX1. SCF(FBXO11) directs ubiquitination of BCL6 and DTL but does not seem to direct ubiquitination of TP53. SCF(BTRC) mediates the ubiquitination of NFKBIA at 'Lys-21' and 'Lys-22'; the degradation frees the associated NFKB1-RELA dimer to translocate into the nucleus and to activate transcription. SCF(CCNF) directs ubiquitination of CCP110. SCF(FBXL3) and SCF(FBXL21) direct ubiquitination of CRY1 and CRY2. SCF(FBXO9) direct ubiquitination of TTI1 and TELO2. SCF(FBXO10) direct ubiquitination of BCL2.
S-phase kinase-associated protein 2 (SKP2, UniProt Q13309). Substrate recognition component of a SCF (SKP1-CUL1-F-box protein) E3 ubiquitin-protein ligase complex which mediates the ubiquitination and subsequent proteasomal degradation of target proteins involved in cell cycle progression, signal transduction and transcription. Specifically recognizes phosphorylated CDKN1B/p27kip and is involved in regulation of G1/S transition. Degradation of CDKN1B/p27kip also requires CKS1. Recognizes target proteins ORC1, CDT1, RBL2, KMT2A/MLL1, CDK9, RAG2, FOXO1, UBP43, and probably MYC, TOB1 and TAL1. Degradation of TAL1 also requires STUB1. Recognizes CDKN1A in association with CCNE1 or CCNE2 and CDK2. Promotes ubiquitination and destruction of CDH1 in a CK1-Dependent Manner, thereby regulating cell migration.

Enzyme or complex: Ubiquitin E3 ligase (Skp1A, Skp2, Cul1, Rbx1)